Ribonuclease MRP complex
Organism: Schizosaccharomyces pombe 972h-
Complex Portal accession: CPX-26688
Also called: Ribonuclease MRP; NuMRP; RNAse MRP
Assembly: Heterododecamer

Multifunctional ribonucleoprotein (RNP) complex that is involved in the maturation of various types of RNA including ribosomal RNA.

Gene Ontology: ribonuclease MRP complex (GO:0000172); single-stranded RNA binding (GO:0003727); maturation of 5.8S rRNA (GO:0000460); ribonuclease MRP activity (GO:0000171)

Components:
1. new2 (Uncharacterized protein new2, UniProt G2TRL5), 1 copy
2. pop3 (Ribonucleases P/MRP protein subunit pop3, UniProt O74450), 1 copy
3. pop7 (Ribonucleases P/MRP protein subunit POP7, UniProt O94251), 1 copy
4. SPCC16C4.19 (Uncharacterized protein C16C4.19, UniProt O94306), 1 copy
5. rpp1 (Ribonuclease P/MRP protein subunit rpp1, UniProt P87120), 1 copy
6. pop8 (Probable ribonucleases P protein subunit pop8, UniProt Q7Z996), 1 copy
7. SPBC1703.01c (Probable ribonuclease P protein subunit 1, UniProt Q9P7W9), 1 copy
8. SPAC323.08 (Ribonuclease MRP protein subunit rmp1, UniProt Q9UT91), 1 copy
9. pop1 (Ribonucleases P/MRP protein subunit pop1, UniProt Q9UTA4), 1 copy
10. SPCC830.09c (Ribonuclease P/MRP protein subunit POP5, UniProt Q9UU90), 1 copy
11. RNA URS0000560FB8_4896, 1 copy

EC: 3.1.26.5
Evidence: biological system reconstruction evidence based on inference from background scientific knowledge used in manual assertion (ECO:0005547)
References: PMID 32586950, PMID 25401760